Organism: Pseudomonas aeruginosa (strain ATCC 15692 / DSM 22644 / CIP 104116 / JCM 14847 / LMG 12228 / 1C / PRS 101 / PAO1)

Sub-pathway: L-methionine from S-methyl-5-thio-alpha-D-ribose 1-phosphate
Step 1 of 6: Methylthioribose-1-phosphate isomerase, gene mtnA (PA3169), UniProt Q9HZ65, EC 5.3.1.23
  5-(methylsulfanyl)-alpha-D-ribose 1-phosphate = 5-(methylsulfanyl)-D-ribulose 1-phosphate [RHEA:19989]
  Function: Catalyzes the interconversion of methylthioribose-1-phosphate (MTR-1-P) into methylthioribulose-1-phosphate (MTRu-1-P).
  Evidence for the pathway: by sequence model
Step 2 of 6: Methylthioribulose-1-phosphate dehydratase, gene mtnB (PA1683), UniProt Q9I342, EC 4.2.1.109
  5-(methylsulfanyl)-D-ribulose 1-phosphate = 5-methylsulfanyl-2,3-dioxopentyl phosphate + H2O [RHEA:15549]
  Cofactors: Zn(2+)
  Evidence for the pathway: by sequence model
Step 3 of 6: Enolase-phosphatase E1, gene mtnC (PA1685), UniProt Q9I340, EC 3.1.3.77
  5-methylsulfanyl-2,3-dioxopentyl phosphate + H2O = 1,2-dihydroxy-5-(methylsulfanyl)pent-1-en-3-one + phosphate [RHEA:21700]
  Cofactors: Mg(2+)
  Function: Bifunctional enzyme that catalyzes the enolization of 2,3-diketo-5-methylthiopentyl-1-phosphate (DK-MTP-1-P) into the intermediate 2-hydroxy-3-keto-5-methylthiopentenyl-1-phosphate (HK-MTPenyl-1-P), which is then dephosphorylated to form the acireductone 1,2-dihydroxy-3-keto-5-methylthiopentene (DHK-MTPene).
  Evidence for the pathway: by sequence model
Step 4 of 6: Enolase-phosphatase E1, gene mtnC (PA1685), UniProt Q9I340, EC 3.1.3.77
  5-methylsulfanyl-2,3-dioxopentyl phosphate + H2O = 1,2-dihydroxy-5-(methylsulfanyl)pent-1-en-3-one + phosphate [RHEA:21700]
  Cofactors: Mg(2+)
  Function: Bifunctional enzyme that catalyzes the enolization of 2,3-diketo-5-methylthiopentyl-1-phosphate (DK-MTP-1-P) into the intermediate 2-hydroxy-3-keto-5-methylthiopentenyl-1-phosphate (HK-MTPenyl-1-P), which is then dephosphorylated to form the acireductone 1,2-dihydroxy-3-keto-5-methylthiopentene (DHK-MTPene).
  Evidence for the pathway: by sequence model
Step 5 of 6: Acireductone dioxygenase, gene mtnD (PA1684), UniProt Q9I341, EC 1.13.11.54, 1.13.11.53
  1,2-dihydroxy-5-(methylsulfanyl)pent-1-en-3-one + O2 = 3-(methylsulfanyl)propanoate + CO + formate + 2 H(+) [RHEA:14161]
  1,2-dihydroxy-5-(methylsulfanyl)pent-1-en-3-one + O2 = 4-methylsulfanyl-2-oxobutanoate + formate + 2 H(+) [RHEA:24504]
  Cofactors: Fe(2+), Ni(2+)
  Function: Catalyzes 2 different reactions between oxygen and the acireductone 1,2-dihydroxy-3-keto-5-methylthiopentene (DHK-MTPene) depending upon the metal bound in the active site. Fe-containing acireductone dioxygenase (Fe-ARD) produces formate and 2-keto-4-methylthiobutyrate (KMTB), the alpha-ketoacid precursor of methionine in the methionine recycle pathway. Ni-containing acireductone dioxygenase (Ni-ARD) produces methylthiopropionate, carbon monoxide and formate, and does not lie on the methionine recycle pathway.
  Evidence for the pathway: by sequence model

Pathway: L-methionine biosynthesis via salvage pathway (amino-acid biosynthesis) in Pseudomonas aeruginosa (strain ATCC 15692 / DSM 22644 / CIP 104116 / JCM 14847 / LMG 12228 / 1C / PRS 101 / PAO1).
